Pathway figure: Proposed flavonoid biosynthetic pathway in Cistus creticus subsp
Paper: Comparative Metabolite and Gene Expression Analyses in Combination With Gene Characterization Revealed the Patterns of Flavonoid Accumulation During Cistus creticus subsp. creticus Fruit Development. Neda Aničić, et al. Front Plant Sci. 2021;12:619634. PMC8034662, FIGURE 1

Caption: Proposed flavonoid biosynthetic pathway in Cistus creticus subsp. creticus fruit. Compounds in boldface letters are detected in flowers and in fruit of different developmental stages. Enzymes in boldface letters are those for which the gene expression analysis was performed: phenylalanine ammonia-lyase (PAL), cinnamate 4-hydroxylase (C4H), 4-coumarate:coenzyme A ligase (4CL), chalcone synthase (CHS), chalcone isomerase (CHI), flavanone-3β-hydroxylase (F3H), dihydroflavonol-4-reductase (DFR), flavonoid-3′-hydroxylase (F3′H), flavonoid 3′,5′-hydroxylase (F3′5′H), flavonol synthase (FLS), leucoanthocyanidin reductase (LAR), anthocyanidin synthase (ANS), and anthocyanidin reductase (ANR). Heat map based on the peak areas presents the amounts of proanthocyanidins (PAs) in Cistus flowers (S0) and fruits of three developmental stages (S1–S3). The values are represented by the intensity of the red color as indicated on the color scale.
